MNXR191792: 3-oxo-lignoceroyl-[acyl-carrier protein] reductase

Reaction: a 3-oxotetracosanoyl-[acp domain within a fatty acid synthase] (MNXM1133882) + H(+) (MNXM1) + NADPH (MNXM738702) = a (3R)-3-hydroxytetracosanoyl-[acp domain within a fatty acid synthase] (MNXM1134731) + NADP(+) (MNXM5)
Mass and charge balanced.
Compounds:
- a 3-oxotetracosanoyl-[acp domain within a fatty acid synthase] (MNXM1133882; metacycM:3-oxo-lignoceroyl-TYPE-I-FAS-ACPs), C38H69N3O10PS*2, charge -1, SMILES [*]N[C@@H](COP(=O)([O-])OCC(C)(C)[C@@H](O)C(=O)NCCC(=O)NCCSC(=O)CC(=O)CCCCCCCCCCCCCCCCCCCCC)C([*])=O
- H(+) (MNXM1; mnx:PROTON), H, charge 1, SMILES [H+]
- NADPH (MNXM738702; chebi:57783), C21H26N7O17P3, charge -4, SMILES NC(=O)C1=CN([C@@H]2O[C@H](COP(=O)([O-])OP(=O)([O-])OC[C@H]3O[C@@H](N4C=NC5=C4N=CN=C5N)[C@H](OP(=O)([O-])[O-])[C@@H]3O)[C@@H](O)[C@H]2O)C=CC1
- a (3R)-3-hydroxytetracosanoyl-[acp domain within a fatty acid synthase] (MNXM1134731; metacycM:R-3-hydroxylignoceroyl-TYPE-I-FAS-ACPs), C38H71N3O10PS*2, charge -1, SMILES [*]N[C@@H](COP(=O)([O-])OCC(C)(C)[C@@H](O)C(=O)NCCC(=O)NCCSC(=O)C[C@H](O)CCCCCCCCCCCCCCCCCCCCC)C([*])=O
- NADP(+) (MNXM5; chebi:58349), C21H25N7O17P3, charge -3, SMILES NC(=O)C1=CC=C[N+]([C@@H]2O[C@H](COP(=O)([O-])OP(=O)([O-])OC[C@H]3O[C@@H](N4C=NC5=C4N=CN=C5N)[C@H](OP(=O)([O-])[O-])[C@@H]3O)[C@@H](O)[C@H]2O)=C1
EC numbers: 2.3.1.86 (fatty-acyl-CoA synthase system)

The same reaction in each source database:
- MetaCyc RXN1G-508 (3-oxo-lignoceroyl-[acyl-carrier protein] reductase): a (3R)-3-hydroxytetracosanoyl-[acp domain within a fatty acid synthase] + NADP+ <= a 3-oxotetracosanoyl-[acp domain within a fatty acid synthase] + NADPH + H+
